4,4'-diapolycopene,AH2:oxygen oxidoreductase (4,4'-hydroxylating)
KEGG reaction R09671

## Equation
4,4'-Diapolycopene + 4 Reduced acceptor + 4 Oxygen <=> 4,4'-Diapolycopenedial + 4 Acceptor + 6 H2O

## Compounds
  H2O (C00001, H2O)
  Oxygen (C00007, O2)
  Acceptor (C00028)
  Reduced acceptor (C00030)
  4,4'-Diapolycopene (C19797, C30H40)
  4,4'-Diapolycopenedial (C19798, C30H36O2)

## Substrate-product pairs
  4,4'-Diapolycopene / 4,4'-Diapolycopenedial (RC02638)

## Pathways
  Carotenoid biosynthesis (map00906)
  Biosynthesis of secondary metabolites (map01110)

## Enzymes
  diapolycopene oxygenase (EC 1.14.99.44)

## Orthologs
  diapolycopene oxygenase (crtP, K10210)

## Comment
  4-step reaction

## Cross-references
  RHEA: 31022
